hsa-miR-19b-3p
Homo sapiens, DIANA-TarBase

Experimentally supported targets (284):
ABCC3, ACSL4, ACVR1, ADAM10, ADSS2, AFF1, AGPAT3, AGPAT5, AHNAK, AKAP9, ALG2, ANKIB1, ANKRD17, ANLN, AP1G1, APP, ARHGAP5, ARL10, ARL8A, ARPC1A, ARPP19, ARRDC3, ATG16L1, ATG5, ATL2,
ATP2A2, ATP6V1B2, ATP6V1G1, ATPAF1, ATXN1, BAG5, BCAS4, BNIP1, BRAF, BRWD1, BRWD3, BTF3L4, C18orf54, C1RL, C4orf33, C5orf24, C6orf62, CALD1, CAMSAP1, CAST, CCDC144A, CCN1, CCND1, CCND2, CCNT2,
CD164, CD46, CDC42BPA, CDH11, CDKAL1, CDKN1A, CELSR1, CENPF, CEP350, CGAS, CHD2, CHM, CITED2, CLTC, CNIH3, CNOT1, CNOT9, COL3A1, COL6A2, COLGALT1, CREBRF, CRIM1, CSF2RB, DAZAP2, DBF4,
DCAKD, DDX17, DDX3X, DIS3L2, DLG1, DLG5, DNMT1, E2F8, EAF1, EDEM1, EFR3A, EIF4E2, ELK3, ELMOD2, ELOVL5, ELP2, EWSR1, EXOC6B, FAT1, FBN2, FBXW2, FCRLA, FHIP2A, FOXP1, FRY,
GAA, GFPT1, GMFB, GOLM1, H3-3B, HDLBP, HIPK1, HIPK3, HMBOX1, HNRNPF, IGF2R, IL1R1, INPP4B, INSIG2, IP6K2, ITGB8, IVNS1ABP, KBTBD8, KDM5B, KDM6A, KIF1B, KIF2A, KMT2C, KPNA6, LARS1,
LDOC1, LIF, LONRF1, LRCH1, LRCH3, LRRC8B, LY75, MADD, MALT1, MAP3K1, MB21D2, MBNL1, MBNL3, MCM2, MDM2, MREG, MRRF, MSMO1, MTCL2, MTMR3, MYLIP, NAP1L1, NAPB, NCDN, NCOA3,
NDFIP1, NIPAL2, NKAPD1, NSMAF, NT5C2, NUFIP2, NUTF2, OGG1, OTUD1, PAICS, PDCD6IP, PDE4A, PFN1, PFN2, PHACTR1, PHAF1, PHLDA1, PHLDA3, PIGS, PIK3R5, PIKFYVE, PJA2, PLCL1, PLRG1, PNRC1,
POSTN, PPP1R15B, PPP2R5A, PPP2R5E, PPP6R3, PRDM5, PRKX, PROX1, PRRC2C, PSME3, PTAR1, PTX3, RAB18, RAB21, RAB3GAP2, RAP2B, RASA1, RASSF2, RBM12B, RBPJ, RC3H1, RCAN3, REEP3, RELCH, REST,
REV1, REXO1, RFFL, RICTOR, RNF139, RNF44, RNMT, RO60, RPS4Y1, RREB1, SAMD4A, SCYL2, SDAD1, SECISBP2L, SEL1L, SEMA4C, SEPTIN7, SERPINE2, SETD7, SH3BP5L, SHCBP1, SHTN1, SIPA1L1, SKIL, SLAIN1,
SLC22A5, SLC30A4, SLC30A8, SLFN11, SMAD5, SMG1, SNX17, SNX3, SOCS1, SOCS3, SOX4, SPATA2, SPRYD3, SRSF4, STRN3, STX11, STX6, SYNCRIP, TAB2, TAOK1, TET3, TGIF1, THBS1, TLN1, TLR10,
TMBIM6, TMEM127, TMEM64, TNPO1, TPGS2, TRAK2, TULP4, TWIST2, UACA, UBAP2L, UBE2A, UGCG, UHMK1, UNC13A, USF3, USP35, USP37, USP7, VAMP3, VGLL4, VTI1A, WAC, WBP1L, WNK1, XPO1,
YOD1, ZFP91, ZMAT3, ZNF107, ZNF281, ZNF430, ZNF711, ZNF83, ZRANB1
